Candidate Homo sapiens genes, from OCR of the figure and alias matching: JAK2, IGF1, IGFBP3

Caption: Growth hormone (GH) receptor. The GH receptor’s dimerisation is the critical step in activating the signalling pathway JAK/STAT. Phosphorylated STATS translocate to the nucleus, inducing the transcription of specific GH-dependent genes, promoting mainly the synthesis of IGF-1, IGFBP acid-labile sub-units, but also, stimulating other pathways (i.e., IRIS and SHC) that regulate cellular proliferation, growth and metabolic events. In addition, newly synthesised IGF-1 promotes metabolic and cellular events. IGF-1: insulin-like growth factor, GH: growth hormone IGFBP3: IGF-1 binding protein type 3, JAK/STAT: Janus kinase/signal transducer and transcription activator IRS: insulin receptor substrate; PI3K: phosphatidylinositol 3-kinase; SHC: (adaptor proteins).
Paper: GH/IGF-1 Abnormalities and Muscle Impairment: From Basic Research to Clinical Practice. Betina Biagetti, et al. Int J Mol Sci. 2021 Jan;22(1):415. PMC7795003, Figure 1
Pathway figure: Growth hormone (GH) receptor
